Automatic matches of the figure's words to Homo sapiens gene names (unchecked): JAK1, TYK2, STAT1
Automatic matches of the figure's words to Mus musculus gene names (unchecked): Jak1, Tyk2, Stat1, Stat2, Irf9

Caption: Role of distinct STAT2 and/or IRF9-dependent pathways in the regulation of distinct subset of antiviral and immunoregulatory genes in response to IFNβ and TNF. Our data supports a model in which multiple pathways participate to the synergistic action of IFNβ + TNF. While the STAT1-dependent pathway, likely ISFG3, is engaged downstream of IFNβ and TNF, STAT1-independent pathways are also involved in the control of the delayed gene expression. STAT2 and IRF9 act not only in a concerted fashion, likely as a complex, but also independently. IRF9 is known to act as the DNA-binding subunit of the ISGF3 complex and therefore likely mediates binding of STAT2/IRF9 complexes and of alternative complexes devoid of STAT2. The mechanisms of STAT2-dependent regulation of gene expression remains to be characterized.
Paper: The Combination of IFN β and TNF Induces an Antiviral and Immunoregulatory Program via Non-Canonical Pathways Involving STAT2 and IRF9. Mélissa K. Mariani, et al. Cells. 2019 Aug;8(8):919. PMC6721756, F7
Pathway figure: Role of distinct STAT2 and/or IRF9-dependent pathways in the regulation of distinct subset of antiviral and immunoregulatory genes in response to IFNB and TNF
